Target: TBK1
Organism: Homo sapiens
Identifier: Q9UHD2
Protein name: Serine/threonine-protein kinase TBK1

Regulation collected from pathway and interaction resources:
1. IRF3 (Interferon regulatory factor 3) activates TBK1 [BioGRID, HINT, HPRD, InnateDB, IntAct, KEGG, Lit-BM-17, REACH, SPIKE, Wang; PMID 33637958, 12692549, 12702806, 14679297, 15367631, 15695821, 15749911, 15841462, 16155125, 16281057, 17018283, 17599067, 18583960, 18818105, 19153231, 19380580, 19656901, 20628368, 21903422, 22072751, 23028469, 24807708, 25636800, 25803835, 28346439, 16394098, 18636086, 22079989, 22388039, 34950606]
2. TBK1 (Serine/threonine-protein kinase TBK1) acts on TBK1 [CancerCellMap, HINT, HPRD, InnateDB, IntAct, Lit-BM-17, NetPath, PhosphoSite, dbPTM, iPTMnet; PMID 14560022, 10783893, 14743216, 16887178, 17599067, 19656901, 22610919, 22619329, 23453972, 27620379, 30842653, 31118511, 23286385, 25939384, 10581243, 15485837, 11839743, 27538435, 27753621, 28049762, 31332347, 31792381, 34226595, 34343500, 19369195]
3. TANK (TRAF family member-associated NF-kappa-B activator) activates TBK1 [CancerCellMap, HINT, HPRD, InnateDB, IntAct, Lit-BM-17, Macrophage, NetPath, SPIKE, Wang; PMID 10581243, 14743216, 17327220, 17568778, 18307994, 19820708, 21419663, 21903422, 21931555, 24488098, 29251827, 30561431, 32707033, 33961781, 17468758, 21988832, 17823124, 23007157, 23286385, 25409927, 27035970, 15210742, 16127453, 16189514]
4. TRAF3 (TNF receptor-associated factor 3) activates TBK1 [BioGRID, HINT, HPRD, InnateDB, IntAct, Macrophage, REACH, SIGNOR, Wang; PMID 22330071, 23717208, 16306936, 20174559, 20389019, 27135603, 29125880, 33372174, 34084167, 17991829, 22792062, 23986588, 12702806, 15210742, 15210743, 16127453, 16177806, 16858409, 17327220, 17468758, 33411856, 24622840]
5. MAVS (Mitochondrial antiviral-signaling protein) activates (majority of sources) or inhibits TBK1 [BioGRID, HINT, HPRD, InnateDB, IntAct, Macrophage, SIGNOR, SPIKE; PMID 21813773, 16153868, 21903422, 24643253, 25636800, 33110251, 33372174, 12702806, 15210742, 15210743, 16127453, 16177806, 16306936, 16858409, 17020950, 17327220, 17468758, 16753195]
6. STING1 (Stimulator of interferon genes protein) activates TBK1 [BioGRID, ELM, HINT, InnateDB, IntAct, KEGG, KEGG-MEDICUS, REACH, SIGNOR, Wang; PMID 29899553, 33723219, 30842653, 31118511, 18724357, 18818105, 19416887, 19433799, 21074459, 21903422, 23542348, 24622840, 22394562, 26199418, 23453972, 29018427]
7. IKBKE (Inhibitor of nuclear factor kappa-B kinase subunit epsilon) activates TBK1 [HINT, IntAct, KEGG, Macrophage, SIGNOR, SPIKE, Sparser, Wang; PMID 17599067, 21903422, 25939384, 29251827, 12702806, 15210742, 15210743, 16127453, 16177806, 16306936, 16858409, 17327220, 17468758, 23333767, 24622840]
8. RIGI (Antiviral innate immune response receptor RIG-I) activates (majority of sources) or inhibits TBK1 [HINT, InnateDB, Macrophage; PMID 16281057, 21419663, 23950712, 12702806, 15210742, 15210743, 16127453, 16177806, 16306936, 16858409, 17020950, 17327220, 17468758]
9. OPTN (Optineurin) activates TBK1 [BioGRID, HINT, InnateDB, IntAct, Lit-BM-17, SIGNOR, SPIKE; PMID 27538435, 18307994, 20174559, 21903422, 25803835, 25923723, 26365381, 27035970, 27086836, 27620379, 32707033, 23414517]
10. TICAM1 (TIR domain-containing adapter molecule 1) activates TBK1 [Cui2007, HINT, HPRD, InnateDB, IntAct, Macrophage, REACH, SIGNOR, SPIKE, Wang; PMID 14530355, 15841462, 19416887, 21903422, 14739303, 16281057, 19656901, 20200155, 20418377, 29018427, 16410796]
11. AZI2 (5-azacytidine-induced protein 2) activates TBK1 [CancerCellMap, HINT, HPRD, InnateDB, IntAct, SPIKE; PMID 14560022, 14743216, 19820708, 21903422, 21931555, 27620379, 29251827, 32707033, 17145710]
12. IFIH1 (Interferon-induced helicase C domain-containing protein 1) activates (majority of sources) or inhibits TBK1 [Macrophage; PMID 12702806, 15210742, 15210743, 16127453, 16177806, 16306936, 16858409, 17020950]
13. IKBKB (Inhibitor of nuclear factor kappa-B kinase subunit beta) acts on TBK1 [HINT, HPRD, InnateDB, PhosphoPoint, REACH, Sparser, dbPTM; PMID 14560022, 21138416, 21782231, 21903422, 29125880, 11839743, 19369195]
14. TBKBP1 (TANK-binding kinase 1-binding protein 1) activates TBK1 [HINT, InnateDB, IntAct, NetPath, SIGNOR, SPIKE, Wang; PMID 14743216, 17568778, 21903422, 21931555, 32707033, 31792381, 17145710]
15. DYRK2 (Dual specificity tyrosine-phosphorylation-regulated kinase 2) inhibits TBK1 [PhosphoSite, REACH, RLIMS-P, SIGNOR, Sparser, iPTMnet; PMID 26407194, 27012466, 28408866, 28676338, 33376136, 33525590]
16. TNFAIP3 (Tumor necrosis factor alpha-induced protein 3) inhibits TBK1 [HINT, InnateDB, SPIKE; PMID 15661910, 30561431, 18353649]
17. CHUK (Inhibitor of nuclear factor kappa-B kinase subunit alpha) acts on TBK1 [InnateDB, REACH, Sparser; PMID 21138416, 29125880]
18. DTX4 (E3 ubiquitin-protein ligase DTX4) inhibits TBK1 [BioGRID, SIGNOR; PMID 37032653, 10531053]
19. TNF (Tumor necrosis factor) acts on TBK1 [NetPath, REACH; PMID 15485837, 23396211]
20. AKT1 (RAC-alpha serine/threonine-protein kinase) acts on TBK1 [InnateDB, REACH, Sparser; PMID 21106850]
21. DHX58 (ATP-dependent RNA helicase DHX58) inhibits TBK1 [Macrophage; PMID 17020950]
22. EXOC2 (Exocyst complex component 2) activates TBK1 [InnateDB, KEGG; PMID 17018283]
23. FGR (Tyrosine-protein kinase Fgr) inhibits TBK1 [PhosphoSite, SIGNOR; PMID 28618271]
24. HCK (Tyrosine-protein kinase HCK) inhibits TBK1 [PhosphoSite, RLIMS-P, SIGNOR; PMID 28618271]
25. LCK (Tyrosine-protein kinase Lck) inhibits TBK1 [PhosphoSite, SIGNOR; PMID 28618271]
26. MTURN (Maturin) inhibits TBK1 [SIGNOR; PMID 28704656]
27. PPM1A (Protein phosphatase 1A) inhibits TBK1 [SIGNOR; PMID 27419230]
28. PPM1B (Protein phosphatase 1B) inhibits TBK1 [REACH, SIGNOR; PMID 22750291]
29. PRKCQ (Protein kinase C theta type) activates TBK1 [PhosphoSite, REACH, SIGNOR, iPTMnet; PMID 31792381]
30. PTK2B (Protein-tyrosine kinase 2-beta) activates TBK1 [SIGNOR; PMID 37989995]
31. RIPK1 (Receptor-interacting serine/threonine-protein kinase 1) activates TBK1 [SIGNOR; PMID 36198273]
32. TRIM23 (E3 ubiquitin-protein ligase TRIM23) activates TBK1 [SIGNOR, Sparser; PMID 28871090]
33. ZBP1 (Z-DNA-binding protein 1) activates TBK1 [KEGG, Macrophage, Wang; PMID 17618271]
34. Signalling regulators without a cited paper, each activates TBK1: CISD2 [KEGG]; NCKAP1 [Wang]
35. FOXP3 (Forkhead box protein P3) regulates transcription of TBK1 [HTRIdb; PMID 20554955]
36. hsa-miR-19a targets the mRNA of TBK1 [miRTarBase; PMID 35433983]
37. hsa-miR-200c targets the mRNA of TBK1 [miRTarBase, ncRDeathDB; PMID 22991189]
38. hsa-miR-200c-5p targets the mRNA of TBK1 [ncRDeathDB; PMID 22991189]
39. hsa-miR-221 targets the mRNA of TBK1 [miRTarBase, miRecords; PMID 20018759]
40. 44465558 inhibits TBK1 [SIGNOR; PMID 23099093]
41. Small molecules without a cited paper, each acts on TBK1: 25141092 [CancerDrugsDB]
42. Dephosphorylation at Ser172 by PPM1A [SIGNOR; PMID 27419230]
43. Phosphorylation at Ser172 by TBK1 [HPRD, PhosphoSite, REACH, RLIMS-P, Sparser, phosphoELM; PMID 19307177, 21145761, 23333767, 23746807, 24349538, 24549848, 24722368, 25968648, 26581300, 26656453, 28008748, 28049762, 28159912, 28822807, 32034138]; IKBKB [REACH, Sparser, dbPTM; PMID 29125880, 11839743, 19369195]
44. Phosphorylation at Tyr354 by LCK [PhosphoSite, SIGNOR; PMID 28618271]; HCK [PhosphoSite, RLIMS-P, SIGNOR; PMID 28618271]; FGR [PhosphoSite, SIGNOR; PMID 28618271]
45. Phosphorylation at Tyr394 by LCK [PhosphoSite, SIGNOR; PMID 28618271]; HCK [PhosphoSite, SIGNOR; PMID 28618271]; FGR [PhosphoSite, SIGNOR; PMID 28618271]
46. Phosphorylation at Ser527 by DYRK2 [PhosphoSite, REACH, RLIMS-P, SIGNOR, Sparser; PMID 26407194, 27012466, 28408866, 28676338, 33376136, 33525590]
47. Phosphorylation at Tyr591 by PTK2B [SIGNOR; PMID 37989995]
48. Phosphorylation at Ser716 by PRKCQ [PhosphoSite, REACH, SIGNOR; PMID 31792381]
49. Binding partners, no direction known: ATG101 [SPIKE; PMID 20562859]; ATG13 [SPIKE; PMID 20562859]; CDC42BPG [HINT, InnateDB, IntAct; PMID 21903422, 32707033]; STX11 [HINT, IntAct; PMID 33961781, 21988832]; TRAF6 [HINT, InnateDB; PMID 19479062, 29125880]; TXLNA [HINT, InnateDB, IntAct; PMID 21903422, 32707033, 33961781]

Intercellular roles and location: intracellular, receptor
SIGNOR pathways: COVID-19 Causal Network; EBV infection; Inflammosome Activation; Innate Immune Response; SARS-CoV INFLAMMATORY RESPONSE; SARS-CoV INNATE RESPONSE TO dsRNA; Toll like receptors
NetPath pathways: Tumor necrosis factor (TNF) alpha